Curated chemical-gene interactions, Comparative Toxicogenomics Database
Organism: Xenopus laevis

The compound results in increased activity of protein:
- VDR (PMID 17997857)

Interactions in context:
- the compound binds to and results in increased activity of VDR protein mutant form (PMID 21291553)

Compound: Calcitriol (MeSH D002117)
